# DLEU1
Organism: Homo sapiens
Identifier: O43261
Protein name: Leukemia-associated protein 1

Regulation collected from pathway and interaction resources:
- E2F4 (Transcription factor E2F4) induces transcription of DLEU1 [DoRothEA-A, HTRI, HTRIdb, PAZAR, ReMap, RegNetwork, TRED, DoRothEA confidence A; PMID 11799066, 17531812]
- MYC (Myc proto-oncogene protein) represses transcription of DLEU1 [DoRothEA-A, HTRI, HTRIdb, ReMap, TFactS, DoRothEA confidence A; PMID 12747840, 12808131]
- FOXP3 (Forkhead box protein P3) regulates transcription of DLEU1 [HTRIdb; PMID 20554955]
- Binding partners, no direction known: ABCD4 [HPRD, SPIKE; PMID 16169070]; ABCF3 [HPRD, SPIKE; PMID 16169070]; ARL8B [HPRD, SPIKE; PMID 16169070]; CCDC90B [HPRD, SPIKE; PMID 16169070]; CEP126 [HPRD, SPIKE; PMID 16169070]; COPS6 [HPRD, SPIKE; PMID 16169070]; EEF1A1 [HPRD, SPIKE; PMID 16169070]; EEF1G [HPRD, SPIKE; PMID 16169070]; GDF9 [HPRD, SPIKE; PMID 16169070]; KAT5 [HPRD, Lit-BM-17, SPIKE; PMID 16169070]; MED31 [HPRD, SPIKE; PMID 16169070]; PSMA1 [HPRD, SPIKE; PMID 16169070, 16713569]; SETDB1 [HPRD, SPIKE; PMID 16169070]; SHMT1 [HPRD, SPIKE; PMID 16169070]; TLE1 [HPRD, SPIKE; PMID 16169070]; TP53 [HPRD, SPIKE; PMID 16169070, 16713569]; TUBB4B [HPRD, SPIKE; PMID 16169070]; UBR1 [HPRD, SPIKE; PMID 16169070]; UTP14A [HPRD, SPIKE; PMID 16169070]